Histamine
Cricetinae, Comparative Toxicogenomics Database, MeSH D006632

Histamine results in increased phosphorylation of protein:
- AKT1, RPS6KB1 (PMID 11959800)

Interactions in context:
- 2-(4-morpholinyl)-8-phenyl-4H-1-benzopyran-4-one inhibits the reaction [Histamine results in increased phosphorylation of AKT1 protein] (PMID 11959800)
- Pertussis Toxin inhibits the reaction [Histamine results in increased phosphorylation of AKT1 protein] (PMID 11959800)
- Pyrilamine inhibits the reaction [Histamine results in increased phosphorylation of AKT1 protein] (PMID 11959800)
- Wortmannin inhibits the reaction [Histamine results in increased phosphorylation of AKT1 protein] (PMID 11959800)
- 2-(2-amino-3-methoxyphenyl)-4H-1-benzopyran-4-one inhibits the reaction [Histamine results in increased phosphorylation of RPS6KB1 protein] (PMID 11959800)
- 2-(4-morpholinyl)-8-phenyl-4H-1-benzopyran-4-one inhibits the reaction [Histamine results in increased phosphorylation of RPS6KB1 protein] (PMID 11959800)
- Pertussis Toxin inhibits the reaction [Histamine results in increased phosphorylation of RPS6KB1 protein] (PMID 11959800)
- Pyrilamine inhibits the reaction [Histamine results in increased phosphorylation of RPS6KB1 protein] (PMID 11959800)
- Sirolimus inhibits the reaction [Histamine results in increased phosphorylation of RPS6KB1 protein] (PMID 11959800)
- Wortmannin inhibits the reaction [Histamine results in increased phosphorylation of RPS6KB1 protein] (PMID 11959800)
